EC 2.7.8.1: ethanolaminephosphotransferase (BRENDA) (part 1 of 2)
BRENDA pathways: phosphatidylethanolamine bioynthesis
KEGG pathways: Biosynthesis of secondary metabolites; Ether lipid metabolism; Glycerophospholipid metabolism; Phosphonate and phosphinate metabolism
MetaCyc pathways: choline biosynthesis III; diacylglycerol biosynthesis (PUFA enrichment in oilseed); phosphatidylcholine biosynthesis I; phosphatidylcholine biosynthesis II; phosphatidylcholine resynthesis via glycerophosphocholine; phosphatidylethanolamine biosynthesis II; plasmalogen biosynthesis I (aerobic)

Gasull, T.; Sarri, E.; DeGregorio-Rocasolano, N.; Trullas, R. NMDA receptor overactivation inhibits phospholipid synthesis by decreasing choline-ethanolamine phosphotransferase activity (2003), J. Neurosci., 23, 4100-4107.
Organisms: Rattus norvegicus
Protein: fetus, dual-specificity enzyme, activity of EC 2.7.8.1 and EC 2.7.8.2
Inhibitors (-): N-Methyl-D-aspartate (strong)
Source tissue: brain (of fetus)
Application: medicine (exposure of cortical neurons to neurotoxic concentrations of N-methyl-D-aspartate strongly reduces enzymic activity)

Coleman, R.; Bell, R.M. Phospholipid synthesis in isolated fat cells. Studies of microsomal diacylglycerol cholinephosphotransferase and diacylglycerol ethanolaminephosphotransferase activities (1977), J. Biol. Chem., 252, 3050-3056.
Organisms: Rattus norvegicus
Substrates and products: CDP-ethanolamine + 1,2-diacylglycerol -> CMP + a phosphatidylethanolamine; CDP-ethanolamine + 1,2-dioleoylglycerol -> CMP + dioleoylphosphatidylethanolamine (highest activity); CDP-ethanolamine + 1-stearoyl-2-oleoylglycerol -> CMP + 1-stearoyl-2-oleoylphosphatidylethanolamine; 1,2-diacylglycerols containing fatty acids 6, 12 and 14 carbons in length are no substrates
Metals and ions: Mg2+ (Mn2+ or Mg2+ required); Mg2+ (completely dependent on MgCl2); Mn2+ (Mn2+ or Mg2+ required); Mn2+ (much more effective than Mg2+)
Activators (+): bovine serum albumin (1 mg/ml, 2fold increase of activity); EGTA (stimulates); pospholipase C (10 min, 23°C, 26% stimulation)
Inhibitors (-): acetone; Ca2+ (CaCl2); CDP; CDP-choline; CMP; CTP; dioxane; dithiothreitol; methanol; palmitoyl-CoA; Triton WR 1339; Tween 20
KM: 0.0118 mM for 1,2-dioleoylglycerol (23°C, pH 8.5); 0.0183 mM for CDP-ethanolamine (cosubstrate 1,2-dioleoyl-sn-glycerol)
Localisation: microsome
Source tissue: adipocyte; brain; liver; mucosa (of intestine)
pH optimum: 8.5-9.3
Thermal stability: 37 °C (stable for 19 min, heating of microsomes); 49 °C (4 min, more than 50% loss of activity)
Stability: trypsin, 70%, 0.9 min, activity remains stable

Kanoh, H.; Ohno, K. 1,2-Diacylglycerol: CDPcholine cholinephosphotransferase (1981), Methods Enzymol., 71, 536-546.
Organisms: Rattus norvegicus
Substrates and products: CDP-ethanolamine + 1,2-diacylglycerol <=> CMP + a phosphatidylethanolamine; several 1-oleoyl-2-saturated types of diacylglycerol are effectively used; fully saturated diacylglycerols like dipalmitoylglycerol are poorly utilized; 1-acyl-2-oleoylglycerols ranging from 1-lauroyl to 1-heptadecanoyl species: 1-heptadecanoyl and 1-stearoyl species used most actively; phosphatidylcholine + CMP -> CDP-choline + diacylglycerol
Metals and ions: Mg2+ (can partially replace Mn2+ in activation); Mn2+ (required); Mn2+ (much more effective than Mg2+)
KM: 0.022 mM for CDP-ethanolamine (30°C, pH 8.0); 0.063 mM for diacylglycerol (30°C, pH 8.0); 0.14 mM for CMP (30°C, pH 8.0)
Localisation: microsome (cytoplasmic surface)
Source tissue: liver
pH optimum: 8-8.5
Temperature optimum: temperature dependence
Stability: stable if treated with 0.5% Triton X-100
Storage: below -20°C, stable for more than 1 month, microsomal preparation

Dorman, R.V.; Bischoff, S.B.; Terrian, D.M. Choline and ethanolamine phosphotransferase activities in glomerular particles isolated from bovine cerebellar cortex (1986), Neurochem. Res., 11, 1167-1179.
Organisms: Bos taurus
Substrates and products: CDP-ethanolamine + 1,2-diacylglycerol -> CMP + a phosphatidylethanolamine
Metals and ions: Mn2+ (required)
Inhibitors (-): 1-alkyl-2-acyl-sn-glycerol (inhibits formation of 1,2-diacyl-sn-glycero-3-phosphorylethanolamine); Ca2+; Cytidine nucleotides (exposure of glomerular particles to)
KM: 0.0083 mM for CDP-ethanolamine
Source tissue: cerebellar cortex (glomeruli)

Binaglia, L.; Roberti, R.; Vecchini, A.; De Meo, G.; Porcellati, G. Temperature-dependence of choline phosphotransferase and ethanolamine phosphotransferase in rat brain microsomes (1980), Ital. J. Biochem., 29, 43-45.
Organisms: Rattus norvegicus
Substrates and products: CDP-ethanolamine + 1,2-diacylglycerol -> CMP + a phosphatidylethanolamine
Localisation: microsome
Source tissue: brain

Sribney, M.; Lyman, E.M. Stimulation of phosphorylcholine-glyceride transferase activity by unsaturated fatty acids (1973), Can. J. Biochem., 51, 1479-1486.
Organisms: Gallus gallus
Substrates and products: CDP-ethanolamine + 1,2-diacylglycerol -> CMP + a phosphatidylethanolamine
Activators (+): unsaturated fatty acids (very slight stimulation)
Source tissue: liver

Hjelmstad, R.H.; Bell, R.M. Choline- and ethanolaminephosphotransferases from Saccharomyces cerevisiae (1992), Methods Enzymol., 209, 272-279.
Organisms: Saccharomyces cerevisiae
Substrates and products: CDP-ethanolamine + 1,2-diacylglycerol -> CMP + a phosphatidylethanolamine; CDP-ethanolamine + 1,2-dioleoylglycerol -> CMP + dioleoylphosphatidylethanolamine
Metals and ions: Mn2+ (absolute requirement for a divalent metal ion); Mn2+ (Ka: 2.6 mM)
Activators (+): Phospholipid (absolute requirement)
Inhibitors (-): CMP
KM: 3.3 mol% dioleoylglycerol; 0.022 mM for CDP-ethanolamine (pH 7.5, 25°C)

Justin, A.M.; Demandre, C.; Tremolieres, A.; Mazliak, P. No discrimination by choline- and ethanolamine phosphotransferases from potato tuber microsomes in molecular species of endogenous diacylglycerols (1985), Biochim. Biophys. Acta, 836, 1-7.
Organisms: Solanum tuberosum
Substrates and products: CDP-ethanolamine + 1,2-diacylglycerol -> CMP + a phosphatidylethanolamine; no discrimination towards the molecular species of endogenous pool of diacylglycerols
Localisation: microsome (membrane)
Source tissue: tuber

Goracci, G.; Francescangeli, E.; Horrocks, L.A.; Porcellati, G. A comparison of the reversibility of phosphoethanolamine transferase and phosphocholine transferase in rat brain microsomes (1986), Biochim. Biophys. Acta, 876, 387-391.
Organisms: Rattus norvegicus
Natural substrates and products: CDP-ethanolamine + 1,2-diacylglycerol <=> CMP + a phosphatidylethanolamine; reversibility of phosphoethanolamine transferase and phosphocholine transferase permits the interconversion of the diacylglycerol moieties of choline and ethanolamine glycerophospholipids
KM: 0.04 mM for CMP
Localisation: microsome
Source tissue: brain

Taniguchi, S.; Morikawa, S.; Hayashi, H.; Fujii, K.; Mori, H.; Fujiwara, M.; Fujiwara, M.; J. Biochem. 100, 485-491 (1986) Effects of Ca2+ on ethanolaminephosphotransferase and cholinephosphotransferase in rabbit platelets
Organisms: Oryctolagus cuniculus
Substrates and products: CDP-ethanolamine + 1,2-diacylglycerol -> CMP + a phosphatidylethanolamine
Metals and ions: Co2+ (enzyme requires Mg2+, Mn2+ or Co2+, maximal activity at 5 mM); Mg2+ (maximal activity at 10 mM); Mg2+ (requires Mg2+, Mn2+ or Co2+); Mn2+ (maximal activity at: 5 mM); Mn2+ (requires Mn2+, Mg2+ or Co2+)
Inhibitors (-): Ca2+ (half maximal inhibition at 0.015 mM with Mg2+ as cofactor, half maximal inhibition at 5 mM with Mn2+ as cofactor)
Source tissue: platelet (membrane)

Justin, A.M.; Demandre, C.; Mazliak, P. Choline- and ethanolaminephosphotransferases from pea leaf and soya beans discriminate 1-palmitoyl-2-linoleoyldiacylglycerol as preferred substrate (1987), Biochim. Biophys. Acta, 922, 364-371.
Organisms: Glycine max, Pisum sativum
Substrates and products: CDP-ethanolamine + 1,2-diacylglycerol -> CMP + a phosphatidylethanolamine [Pisum sativum, Glycine max]; enzyme selects 1-palmitoyl-2-linoleoyldiacylglycerol as a preferred substrate [Pisum sativum, Glycine max]
Localisation: microsome [Glycine max]
Source tissue: leaf [Pisum sativum]; seed [Glycine max]

Smith, J.D. Differential selectivity of cholinephosphotransferase and ethanolaminephosphotransferase of Tetrahymena for diacylglycerol and alkylacylglycerol (1985), J. Biol. Chem., 260, 2064-2068.
Organisms: Tetrahymena thermophila
Substrates and products: CDP-ethanolamine + 1,2-diacylglycerol -> CMP + a phosphatidylethanolamine
Activators (+): diolein (stimulates, but has no effect on glyceryl ether content of phosphatidylethanolamine); Dipalmitin (stimulates, but has no effect on glyceryl ether content of phosphatidylethanolamine)

Hjelmstad, R.H.; Bell, R.M. sn-1,2-Diacylglycerol choline- and ethanolaminephosphotransferases in Saccharomyces cerevisiae. Mixed micellar analysis of the CPT1 and EPT1 gene products (1991), J. Biol. Chem., 266, 4357-4365.
Organisms: Saccharomyces cerevisiae
Natural substrates and products: CDP-ethanolamine + 1,2-diacylglycerol -> CMP + a phosphatidylethanolamine; nonessential enzyme
Activators (+): Phospholipid (absolute requirement)

O, K.M.; Siow, Y.L.; Choy, P.C. Hamster liver cholinephosphotransferase and ethanolaminephosphotransferase are separate enzymes (1989), Biochem. Cell Biol., 67, 680-686.
Organisms: Mesocricetus auratus
Natural substrates and products: CDP-ethanolamine + 1,2-diacylglycerol <=> CMP + a phosphatidylethanolamine; catalyzes the final step in synthesis of phosphatidylethanolamine
Substrates and products: lysophosphatidylcholine + CMP <=> ? (75% of the activity with phosphatidylethanolamine); lysophosphatidylethanolamine + CMP <=> ? (74% of the activity with phosphatidylethanolamine); phosphatidylcholine + CMP <=> CDP-choline + diacylglycerol (88% of the activity with phosphatidylethanolamine)
Metals and ions: Mg2+ (Mn2+ or Mg2+ required); Mg2+ (can partially replace Mn2+ in activation); Mn2+ (Mn2+ or Mg2+ required); Mn2+ (much more effective than Mg2+)
Activators (+): CHAPS (activates); octyl glucoside (activates at low concentration, inhibits at higher concentration); taurocholate
Inhibitors (-): octyl glucoside (activates at low concentration, inhibits at higher concentration)
Localisation: microsome
Source tissue: liver
pH optimum: 8.5 (broad)
Temperature optimum: 37 °C
Thermal stability: 55 °C (1 min, 90% loss of activity)
Purification: partial

Roberti, R.; Mancini, A.; Freysz, L.; Binaglia, L. Reversibility of the reactions catalyzed by cholinephosphotransferase and ethanolaminephosphotransferase solubilized from rat-brain microsomes (1992), Biochim. Biophys. Acta, 1165, 183-188.
Organisms: Rattus norvegicus
Substrates and products: CDP-ethanolamine + 1,2-diacylglycerol <=> CMP + a phosphatidylethanolamine
Metals and ions: Mg2+ (Mn2+ or Mg2+ required); Mg2+ (Mg2+ is less effective than Mn2+ as cofactor for the reverse reaction); Mn2+ (required); Mn2+ (Mn2+ or Mg2+ required); Mn2+ (Mg2+ is less effective than Mn2+ as cofactor for the reverse reaction)
Activators (+): the rate of incorporation of CMP into CDP-ethanolamine is increased by increasing the concentration of phosphatidylethanolamine in detergent-phospholipid micellar system
KM: 0.0016 mM for CDP-ethanolamine
Localisation: microsome
Source tissue: brain

Kanoh, H.; Ohno, K. Utilization of endogenous phospholipids by the backreaction of CDP-choline (-ethanolamine): 1,2-diglyceride choline (ethanolamine)-phosphotransferase in rat liver microsomes (1973), Biochim. Biophys. Acta, 306, 203-217.
Organisms: Mesocricetus auratus, Rattus norvegicus
Substrates and products: CDP-ethanolamine + 1,2-diacylglycerol -> CMP + a phosphatidylethanolamine [Rattus norvegicus, Mesocricetus auratus]; overview: utilization of endogenous phospholipids in the reverse reaction [Rattus norvegicus]
Inhibitors (-): CDP-ethanolamine (inhibits degradation of lecithins and phosphatidylethanolamine) [Rattus norvegicus]
Localisation: microsome [Rattus norvegicus, Mesocricetus auratus]
Source tissue: liver [Rattus norvegicus, Mesocricetus auratus]

Kanoh, H.; Ohno, K. Substrate-selectivity of rat liver microsomal 1,2-diacylglycerol: CDP-choline(ethanolamine) choline(ethanolamine)phosphotransferase in utilizing endogenous substrates (1975), Biochim. Biophys. Acta, 380, 199-207.
Organisms: Rattus norvegicus
Substrates and products: CDP-ethanolamine + 1,2-diacylglycerol -> CMP + a phosphatidylethanolamine; substrate specificity overview
Localisation: microsome
Source tissue: liver

Morimoto, K.; Kanoh, H. Effect of phospholipase A2 on rat liver microsomal diacylglycerol cholinephosphotransferase, diacylglycerol ethanolaminephosphotransferase and diacylglycerol acyltransferase (1978), Biochim. Biophys. Acta, 531, 16-24.
Organisms: Rattus norvegicus
Substrates and products: CDP-ethanolamine + 1,2-diacylglycerol -> CMP + a phosphatidylethanolamine
Localisation: microsome
Source tissue: liver
Stability: enzyme in rat liver microsomes remains unaffected even if over 90% and almost 100% of microsomal phosphatidylcholine and phosphatidylethanolamine is hydrolyzed by snake venom phospholipase A2

Freysz, L.; Horrocks, L.A.; Mandel, P. Effects of deoxycholate and phospholipase A2 on choline and ethanolamine phosphotransferases of chicken brain microsomes (1977), Biochim. Biophys. Acta, 489, 431-439.
Organisms: Gallus gallus
Substrates and products: CDP-ethanolamine + 1,2-diacylglycerol -> CMP + a phosphatidylethanolamine
Activators (+): deoxycholate (1.25 mM, 50% increase of activity)
Localisation: microsome
Source tissue: brain
Stability: phospholipase A2 treatment of microsomes decreases activity probably due to disruption of membrane structure

Strosznajder, J.; Radominska-Pyrek, A.; Horrocks, L.A. Choline and ethanolamine glycerophospholipid synthesis in isolated synaptosomes of rat brain (1979), Biochim. Biophys. Acta, 574, 48-56.
Organisms: Rattus norvegicus
Substrates and products: CDP-ethanolamine + 1,2-diacylglycerol -> CMP + a phosphatidylethanolamine
Inhibitors (-): 5-hydroxytryptamine (substrate: diacylglycerol); Acetylcholine (substrate: diacylglycerol); ATP; cAMP; norepinephrine (substrate: diacylglycerol or alkylacylglycerol)
Source tissue: brain

Percy, A.K.; Carson, M.A.; Moore, J.F.; Waechter, C.J. Control of phosphatidylethanolamine metabolism in yeast: diacylglycerol ethanolaminephosphotransferase and diacylglycerol cholinephosphotransferase are separate enzymes (1984), Arch. Biochem. Biophys., 230, 69-81.
Organisms: Saccharomyces cerevisiae
Substrates and products: CDP-ethanolamine + 1,2-diacylglycerol <=> CMP + a phosphatidylethanolamine (in presence of 5'-CMP); CDP-ethanolamine + 1,2-dioleoylglycerol -> CMP + dioleoylphosphatidylethanolamine
Metals and ions: Mn2+ (required)
Activators (+): 1,2-diacylglycerol (stimulated by exogenous 1,2-diacylglycerols, largest stimulation by 1,2-diolein and 1,2-diacylglycerol)
Inhibitors (-): 1,2-Dilaurin (slight); 5'-AMP (slight); 5'-CMP; 5'-GMP (slight); 5'-UMP (slight); CDP; CMP; CTP; DH-990 (hypolidemic drug); p-hydroxymercuribenzoate (reversal by monothioglycerol)
KM: 0.083 mM for CDP-ethanolamine (37°C, pH 8.0)
Localisation: membrane
pH optimum: 8
Temperature optimum: 30-37 °C
Thermal stability: 50 °C (t1/2: 8 min)

Morimoto, K.; Kanoh, H. Acyl chain length dependency of diacylglycerol cholinephosphotransferase and diacylglycerol ethanolaminephosphotransferase. Effect of different saturated fatty acids at the C-1 or C-2 position of diacylglycerol on solubilized rat liver microsomal enzymes (1978), J. Biol. Chem., 253, 5056-5060.
Organisms: Rattus norvegicus
Substrates and products: CDP-ethanolamine + 1,2-diacylglycerol -> CMP + a phosphatidylethanolamine; CDP-ethanolamine + 1,2-dioleoylglycerol -> CMP + dioleoylphosphatidylethanolamine; CDP-ethanolamine + 1-arachidoyl-2-octadecenoylglycerol <=> CMP + 1-arachidoyl-2-octadecenoylglycerophosphoethanolamine; CDP-ethanolamine + 1-dodecanoyl-2-octadecenoylglycerol <=> CMP + 1-dodecanoyl-2-octadecenoylglycerophosphoethanolamine; CDP-ethanolamine + 1-heptadecanoyl-2-octadecenoylglycerol <=> CMP + 1-heptadecanoyl-2-octadecenoylglycerophosphoethanolamine; CDP-ethanolamine + 1-heptadecanoylglycerol -> CMP + ?; CDP-ethanolamine + 1-nonadecanoyl-2-octadecenoylglycerol <=> CMP + 1-nonadecanoyl-2-octadecenoylglycerophosphoethanolamine; CDP-ethanolamine + 1-octadecanoyl-2-octadecenoylglycerol <=> CMP + 1-octadecanoyl-2-octadecenoylglycerophosphoethanolamine; CDP-ethanolamine + 1-oleoyl-2-lauroylglycerol -> CMP + 1-oleoyl-2-lauroylphosphatidylethanolamine; CDP-ethanolamine + 1-oleoyl-2-palmitoylglycerol -> CMP + 1-oleoyl-2-palmitoylphosphatidylethanolamine; CDP-ethanolamine + 1-oleoyl-2-stearoyl-sn-glycerol -> CMP + 1-oleoyl-2-stearoyl-sn-glycerol-3-phosphorylethanolamine; CDP-ethanolamine + 1-pentadecanoyl-2-octadecenoylglycerol <=> CMP + 1-pentadecanoyl-2-octadecenoylglycerophosphoethanolamine; CDP-ethanolamine + 1-stearoylglycerol -> CMP + ?; CDP-ethanolamine + 2-oleoylglycerol -> CMP + ?; substrate specificity overview
Metals and ions: Mg2+
KM: 0.111 mM for 1-dodecanoyl-2-octadecenoylglycerol (i.e. 1-C16:0,2-C18:1glycerol, 30°C, pH 8.0); 0.114 mM for 1-pentadecanoyl-2-octadecenoylglycerol (i.e. 1-C15:0,2-C18:1glycerol, 30°C, pH 8.0); 0.12 mM for 1-heptadecanoyl-2-octadecenoylglycerol (i.e. 1-C17:0,2-C18:1glycerol, 30°C, pH 8.0); 0.128 mM for 1-nonadecanoyl-2-octadecenoylglycerol (i.e. 1-C19:0,2-C18:1glycerol, 30°C, pH 8.0); 0.147 mM for 1,2-dioleoylglycerol (i.e. 1,2-diC18:1glycerol, 30°C, pH 8.0); 0.167 mM for 1-octadecanoyl-2-octadecenoylglycerol (i.e. 1-C18:0,2-C18:1glycerol, 30°C, pH 8.0); 0.182 mM for 1-arachidoyl-2-octadecenoylglycerol (i.e. 1-C20:0,2-C18:1glycerol, 30°C, pH 8.0)
Localisation: microsome
Source tissue: liver

Kanoh, H.; Ohno, K. Solubilization and purification of rat liver microsomal 1,2-diacylglycerol: CDP-choline cholinephosphotransferase and 1,2-diacylglycerol: CDP-ethanolamine ethanolaminephosphotransferase (1976), Eur. J. Biochem., 66, 201-210.
Organisms: Rattus norvegicus
Substrates and products: CDP-ethanolamine + 1,2-diacylglycerol -> CMP + a phosphatidylethanolamine
Metals and ions: Co2+ (negligible effect); Mg2+ (can partially replace Mn2+ in activation); Mn2+ (much more effective than Mg2+)
Activators (+): deoxycholate (activates); Triton X-100 (slightly stimulates with Mn2+, but not with Mg2+ as cofactor)
Inhibitors (-): CDP-choline; ethylene glycol-bis(beta-aminoethyl ether)-N,N,N',N'-tetracetic acid; Microsomal phospholipids
Specific activity: 12.1 µmol/min/mg (30°C, pH 8.5)
Localisation: microsome
Source tissue: liver
pH optimum: 8-8.5
Stability: Triton X-100, stable to
Purification: partial

Holub, B.J. Differential utilization of 1-palmitoyl and 1-stearoyl homologues of various unsaturated 1,2-diacyl-sn-glycerols for phosphatidylcholine and phosphatidylethanolamine synthesis in rat liver microsomes (1978), J. Biol. Chem., 253, 691-696.
Organisms: Rattus norvegicus
Natural substrates and products: CDP-ethanolamine + 1,2-diacylglycerol -> CMP + a phosphatidylethanolamine; significant selectivity which may be of considerable importance in maintaining the characteristic composition of fatty acyl chains in membrane phospholipids
Substrates and products: distinctly higher reaction rates with the combined 1-saturated 2-docosahexaenoyl precursors as compared to the corresponding monoenoic, dienoic or tetraenoic substrates, a selectivity towards 1-stearoyl-2-arachidonoyl and 1-stearoyl-2-oleoyl diacylglycerols over their 1-palmitoyl homologues; substrate specificity overview
Localisation: microsome
Source tissue: liver

Goode, J.H.; Dewey, R.E. Characterization of aminoalcoholphosphotransferases from Arabidopsis thaliana and soybean (1999), Plant Physiol. Biochem., 37, 445-457.
Organisms: Arabidopsis thaliana, Glycine max
Protein: AAPT1 (O82567), AAPT2 (O82568) (AAPT1 (O82567): dual-specificity enzyme, activities of EC 2.7.8.1 and EC 2.7.8.2; AAPT2 (O82568): dual-specificity enzyme, activities of EC 2.7.8.1 and EC 2.7.8.2) [Arabidopsis thaliana]
Substrates and products: CDP-choline + 1,2-diacylglycerol <=> CMP + phosphatidylcholine [Glycine max, Arabidopsis thaliana]; CDP-ethanolamine + 1,2-diacylglycerol <=> CMP + a phosphatidylethanolamine [Glycine max, Arabidopsis thaliana]; phosphatidylcholine + CMP <=> CDP-choline + diacylglycerol [Glycine max, Arabidopsis thaliana]
Inhibitors (-): Ca2+ (isoenzyme AAPT1, 30% inhibition at 0.1 mM, AAPT2 18% inhibition at 0.1 mM; isoenzyme AAPT1, 30% inhibition at 0.1 mM, AAPT2 18% inhibition at 0.1 mM) [Arabidopsis thaliana]; Ca2+ (at 0.1 mM, 30% inhibition) [Glycine max]; CMP (isoenzyme AAPT1, 43% inhibition at 2 mM, AAPT2 14% inhibition at 2 mM; isoenzyme AAPT1, 43% inhibition at 2 mM, AAPT2 14% inhibition at 2 mM) [Arabidopsis thaliana]; CMP (60% inhibition at 2 mM) [Glycine max]

Henneberry, A.L.; McMaster, C.R. Cloning and expression of a human choline/ethanolaminephosphotransferase: synthesis of phosphatidylcholine and phosphatidylethanolamine (1999), Biochem. J., 339, 291-298.
Organisms: Homo sapiens
Protein: dual-specificity enzyme, activity of EC 2.7.8.1 and EC 2.7.8.2
Substrates and products: CDP-choline + 1,2-diacylglycerol -> CMP + phosphatidylcholine (preferred substrates in decreasing order: di-10:0 diacylglycerol, di-16:1 diacylglycerol, di-8:0 diacylglycerol, di-18:1 diacylglycerol, 16:0/22:6 diacylglycerol); CDP-ethanolamine + 1,2-diacylglycerol -> CMP + a phosphatidylethanolamine (preferred substrates in decreasing order: di-18:1 diacylglycerol, di-16:1 diacylglycerol, 16:0/18:1 diacylglycerol, 16:0/22:6 diacylglycerol)
Metals and ions: Mg2+ (activates, more effective on cholinephosphotransferase activity); Mn2+ (activates, more effective on ethanolaminephosphotransferase activity, inhibitory above 10 mM)
Inhibitors (-): Mn2+ (above 10 mM)
KM: 0.037 mM for CDP-choline (cosubstrate di-18:0 diacylglycerol, 20°C, pH 8.0); 0.101 mM for CDP-ethanolamine (cosubstrate di-18:0 diacylglycerol, 20°C, pH 8.0)
Subunits: x * 46500, SDS-PAGE and deduced from gene sequence
Molecular weight: 46500 Da (x * 46500, SDS-PAGE and deduced from gene sequence)

Hjelmstad, R.H.; Morash, S.C.; McMaster, C.R.; Bell, R.M. Chimeric enzymes. Structure-function analysis of segments of sn-1,2-diacylglycerol choline- and ethanolaminephosphotransferases (1994), J. Biol. Chem., 269, 20995-21002.
Organisms: Saccharomyces cerevisiae
Protein: dual-specificity enzyme, activity of EC 2.7.8.1 and EC 2.7.8.2
Variants: chimeric constructs of cholinephosphotransferase and choline/ethanolaminephosphotransferase, structure-function analysis of segments

McMaster, C.R.; Morash, S.C.; Bell, R.M. Phospholipid and cation activation of chimaeric choline/ethanolamine phosphotransferases (1996), Biochem. J., 313, 729-735.
Organisms: Saccharomyces cerevisiae
Protein: dual-specificity enzyme, activity of EC 2.7.8.1 and EC 2.7.8.2
Reaction and mechanism: CDP-ethanolamine + 1,2-diacyl-sn-glycerol = CMP + a phosphatidylethanolamine (chimeric constructs of cholinephosphotransferase and choline/ethanolaminephosphotransferase, study on mechanism of cation activation)
Variants: chimeric constructs of cholinephosphotransferase and choline/ethanolaminephosphotransferase, study on mechanism of cation activation

McMaster, C.R.; Bell, R.M. Phosphatidylcholine biosynthesis in Saccharomyces cerevisiae. Regulatory insights from studies employing null and chimeric sn-1,2-diacylglycerol choline- and ethanolaminephosphotransferases (1994), J. Biol. Chem., 269, 28010-28016.
Organisms: Saccharomyces cerevisiae
Protein: dual-specificity enzyme, activity of EC 2.7.8.1 and EC 2.7.8.2
Reaction and mechanism: CDP-ethanolamine + 1,2-diacyl-sn-glycerol = CMP + a phosphatidylethanolamine (chimeric constructs of cholinephosphotransferase and choline/ethanolaminephosphotransferase, study on enzyme regulation)
Variants: chimeric constructs of cholinephosphotransferase and choline/ethanolaminephosphotransferase, study on enzyme regulation

Wright, M.M.; McMaster, C.R. PC and PE synthesis: mixed micellar analysis of the cholinephosphotransferase and ethanolaminephosphotransferase activities of human choline/ethanolamine phosphotransferase 1 (CEPT1) (2002), Lipids, 37, 663-672.
Organisms: Homo sapiens
Protein: dual-specificity enzyme, activity of EC 2.7.8.1 and EC 2.7.8.2
Substrates and products: CDP-choline + 1,2-diacylglycerol -> CMP + phosphatidylcholine (preferred substrates: di-18:1 diacylglycerol, di-16:1 diacylglycerol, 16:0/18:1 diacylglycerol); CDP-ethanolamine + 1,2-diacylglycerol -> CMP + a phosphatidylethanolamine (preferred substrates: 16:0/18:1 diacylglycerol, di-18:1 diacylglycerol)
Inhibitors (-): chelerythrine (protein kinase C inhibitor, IC50 0.04 mM); R59949 (human DAG kinase inhibitor, IC50 0.04 mM)
IC50: 0.04 mM for chelerythrine (protein kinase C inhibitor, IC50 0.04 mM); 0.04 mM for R59949 (human DAG kinase inhibitor, IC50 0.04 mM)
KM: 0.036 mM for CDP-choline (25°C, pH 8.0); 0.098 mM for CDP-ethanolamine (25°C, pH 8.0)

Radominska-Pyrek, A.; Horrocks, L.A. Enzymic synthesis of 1-alkyl-2-acyl-sn-glycero-3-phosphorylethanolamines by the CDP-ethanolamine: 1-radyl-2-acyl-sn-glycerol ethanolaminephosphotransferase from microsomal fraction of rat brain (1972), J. Lipid Res., 13, 580-587.
Organisms: Rattus norvegicus
Natural substrates and products: CDP-ethanolamine + 1,2-diacylglycerol -> CMP + a phosphatidylethanolamine; metabolic pathway for the synthesis of 1-alk-1-enyl-2-acyl-sn-glycero-3-phosphorylethanolamine
Substrates and products: CDP-ethanolamine + 1,2-diacylglycerol -> CMP + a phosphatidylethanolamine (product: 1,2-diacyl-sn-glycero-3-phosphorylethanolamine); CDP-ethanolamine + 1-alkyl-2-acyl-sn-glycerol -> CMP + 1-alkyl-2-acyl-sn-glycero-3-phosphorylethanolamine
KM: 0.28 mM for CDP-ethanolamine; 1.9 mM for 1-alkyl-2-acyl-sn-glycerol
Localisation: microsome
Source tissue: brain

Goracci, G.; Horrocks, L.A.; Porcellati, G. Reversibility of ethanolamine and choline phosphotransferases (EC 2.7.8.1 and EC 2.7.8.2) in rat brain microsomes with labelled alkylacylglycerols (1977), FEBS Lett., 80, 41-44.
Organisms: Rattus norvegicus
Substrates and products: CDP-ethanolamine + 1,2-diacylglycerol <=> CMP + a phosphatidylethanolamine
Localisation: microsome
Source tissue: brain

Vecchini, A.; Roberti, R.; Freysz, L.; Binaglia, L. Partial purification of ethanolaminephosphotransferase from rat brain microsomes [published erratum appears in Biochim Biophys Acta 1987 Oct 17;921(3):625] (1987), Biochim. Biophys. Acta, 918, 40-47.
Organisms: Rattus norvegicus
Substrates and products: CDP-ethanolamine + 1,2-diacylglycerol -> CMP + a phosphatidylethanolamine
Activators (+): lysophosphatidylcholine (increases activity); phosphatidylcholine (increases activity); phosphatidylserine (increases activity)
Inhibitors (-): cholesterol; lysophosphatidylserine; myristic acid; phosphatidic acid; phosphatidylethanolamine
Specific activity: 0.0133 µmol/min/mg (37°C, pH 8.2)
Localisation: microsome
Source tissue: brain
Stability: glycerol, diacylglycerol, phosphatidylcholine or lysophosphatidylcholine stabilizes
Storage: -18°C, solubilized enzyme is stable for 3 weeks; 4°C, solubilized enzyme is stable for 5 days
Purification: partial

Ide, H.; Miller, J.C.; Weinhold, P.A Ethanolaminephosphotransferase in rat lung: selectivity for endogenous and exogenous diacylglycerol (1988), Biochim. Biophys. Acta, 960, 119-124.
Organisms: Rattus norvegicus
Substrates and products: CDP-ethanolamine + 1,2-diacylglycerol -> CMP + a phosphatidylethanolamine; CDP-ethanolamine + 1,2-dioleoylglycerol -> CMP + dioleoylphosphatidylethanolamine; CDP-ethanolamine + dipalmitoylglycerol -> CMP + dipalmitoylphosphatidylethanolamine; lung enzyme is relatively nonselective, the concentration of diacylglycerol and the physical state in which it is presented to the enzyme can effect the apparent selectivity of the enzyme for diacylglycerols
Localisation: microsome
Source tissue: lung

Ford, D.A.; Rosenbloom, K.B.; Gross, R.W. The primary determinant of rabbit myocardial ethanolamine phosphotransferase substrate selectivity is the covalent nature of the sn-1 aliphatic group of diradyl glycerol acceptors (1992), J. Biol. Chem., 267, 11222-11228.
Organisms: Oryctolagus cuniculus
Substrates and products: CDP-ethanolamine + 1,2-diacylglycerol -> CMP + a phosphatidylethanolamine; 16 fold selectivity for 1-O-alk-1-enyl-2-acyl-sn-glycerol, the primary determinant of substrate selectivity is the covalent nature of the sn-1 aliphatic group of diradyl glycerol acceptors
Localisation: microsome
Source tissue: myocardium
Storage: -20°C, stable for more than 2 weeks at any stage of purification

Roberti, R.; Vecchini, A.; Freysz, L.; Masoom, M.; Binaglia, L. An improved procedure for the purification of ethanolaminephosphotransferase. Reconstitution of the purified enzyme with lipids (1989), Biochim. Biophys. Acta, 1004, 80-88.
Organisms: Rattus norvegicus
Substrates and products: CDP-ethanolamine + 1,2-diacylglycerol -> CMP + a phosphatidylethanolamine
Inhibitors (-): dipalmitoylphosphatidylcholine; Dipalmitoylphosphatidylethanolamine
KM: Km for CDP-ethanolamine depends on composition of the lipid mixture utilized for reconstitution of solubilized enzyme
Specific activity: 1.705 µmol/min/mg (37°C, pH 8.2)
Localisation: microsome
Source tissue: brain
Temperature optimum: 37 °C

Radominska-Pyrek, A. Solubilization of microsomal phosphoethanolaminetransferase by octyl glucoside (1978), Biochem. Biophys. Res. Commun., 85, 1074-1081.
Organisms: Rattus norvegicus
Substrates and products: CDP-ethanolamine + 1,2-diacylglycerol -> CMP + a phosphatidylethanolamine
Localisation: microsome (membrane)
Source tissue: liver
Storage: solubilized enzyme is stable for long periods of time
Purification: solubilization

Liteplo, R.G.; Sribney, M. Inhibition of rat liver CDPethanolamine: 1,2-diacylglycerol ethanolamine-phosphotransferase activity by ATP and pantothenic acid derivatives (1977), Can. J. Biochem., 55, 1049-1056.
Organisms: Rattus norvegicus
Substrates and products: CDP-ethanolamine + 1,2-diacylglycerol -> CMP + a phosphatidylethanolamine
Metals and ions: Mg2+ (Mg2+ at 20 mM or Mn2+ at 1 mM required for optimum activity); Mn2+ (Mg2+ at 20 mM or Mn2+ at 1 mM required for optimum activity); Mn2+ (much more effective than Mg2+)
Inhibitors (-): ATP (plus pantetheine: inhibition of Mn2+- and Mg2+-activated enzyme, plus CoA: inhibition of Mn2+-activated enzyme, slight stimulation of Mg2+-activated enzyme, ATP alone: inhibition of Mg2+- and Mn2+-activated enzyme); Ca2+ (Mg2+- or Mn2+-activated enzyme)
Localisation: microsome
Source tissue: liver

Sparace, S.A.; Wagner, L.K.; Moore, T.S. Phosphatidylethanolamine synthesis in castor bean endosperm (1981), Plant Physiol., 67, 922-925.
Organisms: Ricinus communis
Substrates and products: CDP-ethanolamine + 1,2-diacylglycerol -> CMP + a phosphatidylethanolamine
Metals and ions: Mg2+ (absolutely required); Mg2+ (maximal activity at 3 mM); Mn2+ (can partially replace Mg2+ in activation); Mn2+ (0.7 mM)
Inhibitors (-): 4-chloromercuribenzoate; ATP (alone, slight); Ca2+; CDP-choline; N-ethylmaleimide; palmitoyl-CoA; reduced glutathione
Localisation: endoplasmic reticulum
Source tissue: endosperm
pH optimum: 6.5
Stability: lyophilization inhibits

Ford, D.A. Separate myocardial ethanolamine phosphotransferase activities responsible for plasmenylethanolamine and phosphatidylethanolamine synthesis (2003), J. Lipid Res., 44, 554-559.
Organisms: Oryctolagus cuniculus
Substrates and products: CDP-ethanolamine + 1,2-diacylglycerol -> CMP + a phosphatidylethanolamine; CDP-ethanolamine + 1-O-alk-1'-enyl-2-acyl-sn-glycerol -> CMP + 1-O-alk-1'-enyl-2-acyl-sn-glycerol-3-phosphorylethanolamine
Metals and ions: Ca2+ (with substrate 1,2-diacylglycerol, no effect, with substrate 1-O-alk-1-enyl-2-acyl-sn-glycerol, inhibitory); Mn2+ (activation, substrate 1,2-diacylglycerol)
Activators (+): 5,5'-dithiobis(nitrobenzoic acid) (i.e. DTNB, substrate 1-O-alk-1-enyl-2-acyl-sn-glycerol)
Inhibitors (-): 5,5'-dithiobis(nitrobenzoic acid) (substrate 1,2-diacylglycerol); Ca2+ (substrate 1-O-alk-1-enyl-2-acyl-sn-glycerol); Mn2+ (substrate 1-O-alk-1-enyl-2-acyl-sn-glycerol)
Source tissue: myocardium